# (alpha-D-Mannosyl)8-beta-D-mannosyl-diacetylchitobiosyldiphosphodolichol + Dolichyl phosphate D-mannose <=> (alpha-D-Mannosyl)9-beta-D-mannosyl-diacetylchitobiosyldiphosphodolichol + Dolichyl phosphate
KEGG reaction R05010

## Equation
(alpha-D-Mannosyl)8-beta-D-mannosyl-diacetylchitobiosyldiphosphodolichol + Dolichyl phosphate D-mannose <=> (alpha-D-Mannosyl)9-beta-D-mannosyl-diacetylchitobiosyldiphosphodolichol + Dolichyl phosphate
